# Sermorelin
KEGG drug group DG00494

## Members
  D08509  Sermorelin (INN)
  D02117  Sermorelin acetate (USAN)

## Comment
  ATC code: H01AC04 V04CD03
